VAV3 (Homo sapiens): relations recorded in Comparative Toxicogenomics Database
This database curates links between chemicals and genes. Its gene-to-gene pairs are inferred by rule, often only because both genes are linked to the same chemical, so the cited papers may not show a direct effect.

VAV3 has its expression controlled by NOG [PMID 27188386]; PIK3CA [PMID 20453058]; TGFB1 [PMID 30165855].
VAV3 is affected by 17alpha-ethynylestradiol [PMID 26865667]; 17beta-estradiol [PMID 19619570, 30165855, 31614463, 32234386, 32387340]; 2,3,7,8-tetrachlorodibenzodioxine [PMID 19465110, 19619570, 19933214, 20106945, 21632981, 26238291 and 3 more]; 5-fluorouracil [PMID 16557594]; Arsenic [PMID 25304211, 32525701]; Arsenic Trioxide [PMID 20458559]; Benzo[k]fluoranthene [PMID 21635667]; Delta(9)-tetrahydrocannabinol [PMID 18454173]; Indeno[1,2,3-cd]pyrene [PMID 21635667]; N(alpha)-methyl-L-tryptophan [PMID 31054353]; Resveratrol [PMID 19371625]; Silver [PMID 26014281]; aflatoxin B1 [PMID 22100608, 27153756, 30157460]; all-trans-retinoic acid [PMID 21934132, 23724009, 33167477]; amphotericin B [PMID 28534445]; antimycin A [PMID 33512557]; aristolochic acid A [PMID 33212167]; benzo[a]pyrene [PMID 20064835, 21632981, 22316170, 26238291, 26314263, 27901495]; benzo[a]pyrene diol epoxide I [PMID 26238291]; birabresib [PMID 35486664]; bisphenol A [PMID 25181051, 28505145, 30903817, 31601247]; butanal [PMID 26079696]; calcitriol [PMID 16002434]; cobalt dichloride [PMID 26314263]; copper(II) sulfate [PMID 19549813].
VAV3 is affected by crocidolite asbestos [PMID 18687144, 25351596]; cyclosporin A [PMID 21632981, 25562108]; dioxygen [PMID 26516004]; dorsomorphin [PMID 27188386]; genistein [PMID 26865667]; leflunomide [PMID 28988120]; luteolin [PMID 19397994]; methotrexate [PMID 17400583]; methylmercury chloride [PMID 28001369]; methylmercury(1+) [PMID 26314263]; nickel atom [PMID 25583101]; ochratoxin A [PMID 26314263]; ozone [PMID 23033980, 35430440]; phenylmercury acetate [PMID 26272509, 27188386]; silicon dioxide [PMID 25351596, 25895662]; sodium arsenite [PMID 24516582, 34032870, 37682722]; sodium dichromate [PMID 17685462]; succimer [PMID 26378955]; tamibarotene [PMID 17229644]; temozolomide [PMID 31758290]; tetraphene [PMID 21635667]; tributylstannane [PMID 26314263]; trichostatin A [PMID 24935251]; urethane [PMID 28818685]; valproic acid [PMID 23179753, 24383497, 24935251, 27188386, 28001369].
VAV3 is affected by vorinostat [PMID 26272509, 27188386].